(2E,6E,10E)-geranylgeraniol + CTP = (2E,6E,10E)-geranylgeranyl phosphate + CDP + H(+)
Rhea reaction RHEA:63456

Left side:
- (2E,6E,10E)-geranylgeraniol [(E,E,E)-geranylgeraniol]: CHEBI:46762; formula C20H34O, charge 0; SMILES CC(C)=CCC/C(C)=C/CC/C(C)=C/CC/C(C)=C/CO
- CTP [CTP(4−)]: CHEBI:37563; formula C9H12N3O14P3, charge -4; SMILES Nc1ccn([C@@H]2O[C@H](COP(=O)([O-])OP(=O)([O-])OP(=O)([O-])[O-])[C@@H](O)[C@H]2O)c(=O)n1
Right side:
- (2E,6E,10E)-geranylgeranyl phosphate [(2E,6E,10E)-geranylgeranyl phosphate(2−)]: CHEBI:144936; formula C20H33O4P, charge -2; SMILES CC(C)=CCC/C(C)=C/CC/C(C)=C/CC/C(C)=C/COP(=O)([O-])[O-]
- CDP [CDP(3−)]: CHEBI:58069; formula C9H12N3O11P2, charge -3; SMILES Nc1ccn([C@@H]2O[C@H](COP(=O)([O-])OP(=O)([O-])[O-])[C@@H](O)[C@H]2O)c(=O)n1
- H(+) [hydron]: CHEBI:15378; formula H, charge 1; SMILES [H+]
Reaction SMILES (left to right): CC(C)=CCC/C(C)=C/CC/C(C)=C/CC/C(C)=C/CO.NC1=NC(=O)N([C@@H]2O[C@H](COP(=O)([O-])OP(=O)([O-])OP(=O)([O-])[O-])[C@@H](O)[C@H]2O)C=C1>>CC(C)=CCC/C(C)=C/CC/C(C)=C/CC/C(C)=C/COP(=O)([O-])[O-].NC1=NC(=O)N([C@@H]2O[C@H](COP(=O)([O-])OP(=O)([O-])[O-])[C@@H](O)[C@H]2O)C=C1.[H+]
Status: approved, chemically balanced.
Cross-references: MetaCyc RXN-11629

Literature: PMID:8830051
